# DACH2 (dachshund family transcription factor 2)

Organism: Homo sapiens
Source: OmniPath curated transcription factor targets

Targets, with the resources that list them (1):
- MYOG (myogenin): CollecTRI, SIGNOR; PMID 17075071
